Organism: Aliivibrio fischeri (strain MJ11) (Vibrio fischeri)

Member: D-alanine--D-alanine ligase, gene ddl (VFMJ11_A0584), UniProt B5ETW5, EC 6.3.2.4
  2 D-alanine + ATP = D-alanyl-D-alanine + ADP + phosphate + H(+) [RHEA:11224]
  Cofactors: Mg(2+), Mn(2+)
  Location: Cytoplasm
  Evidence for the pathway: by sequence model
Member: Phospho-N-acetylmuramoyl-pentapeptide-transferase, gene mraY (VFMJ11_2316), UniProt B5FB38, EC 2.7.8.13
  UDP-N-acetyl-alpha-D-muramoyl-L-alanyl-gamma-D-glutamyl-meso-2,6-diaminopimeloyl-D-alanyl-D-alanine + di-trans,octa-cis-undecaprenyl phosphate = di-trans,octa-cis-undecaprenyl diphospho-N-acetyl-alpha-D-muramoyl-L-alanyl-D-glutamyl-meso-2,6-diaminopimeloyl-D-alanyl-D-alanine + UMP [RHEA:28386]
  Cofactors: Mg(2+)
  Location: Cell inner membrane; Multi-pass membrane protein
  Function: Catalyzes the initial step of the lipid cycle reactions in the biosynthesis of the cell wall peptidoglycan: transfers peptidoglycan precursor phospho-MurNAc-pentapeptide from UDP-MurNAc-pentapeptide onto the lipid carrier undecaprenyl phosphate, yielding undecaprenyl-pyrophosphoryl-MurNAc-pentapeptide, known as lipid I.
  Evidence for the pathway: by sequence model
Member: UDP-N-acetylglucosamine 1-carboxyvinyltransferase, gene murA (VFMJ11_0391), UniProt B5F9P4, EC 2.5.1.7
  phosphoenolpyruvate + UDP-N-acetyl-alpha-D-glucosamine = UDP-N-acetyl-3-O-(1-carboxyvinyl)-alpha-D-glucosamine + phosphate [RHEA:18681]
  Location: Cytoplasm
  Evidence for the pathway: by sequence model
Member: UDP-N-acetylmuramate--L-alanine ligase, gene murC (VFMJ11_2312), UniProt B5FB34, EC 6.3.2.8
  UDP-N-acetyl-alpha-D-muramate + L-alanine + ATP = UDP-N-acetyl-alpha-D-muramoyl-L-alanine + ADP + phosphate + H(+) [RHEA:23372]
  Location: Cytoplasm
  Function: Cell wall formation.
  Evidence for the pathway: by sequence model
Member: UDP-N-acetylmuramoylalanine--D-glutamate ligase, gene murD (VFMJ11_2315), UniProt B5FB37, EC 6.3.2.9
  UDP-N-acetyl-alpha-D-muramoyl-L-alanine + D-glutamate + ATP = UDP-N-acetyl-alpha-D-muramoyl-L-alanyl-D-glutamate + ADP + phosphate + H(+) [RHEA:16429]
  Location: Cytoplasm
  Evidence for the pathway: by sequence model
Member: UDP-N-acetylglucosamine--N-acetylmuramyl-(pentapeptide) pyrophosphoryl-undecaprenol N-acetylglucosamine transferase, gene murG (VFMJ11_2313), UniProt B5FB35, EC 2.4.1.227
  di-trans,octa-cis-undecaprenyl diphospho-N-acetyl-alpha-D-muramoyl-L-alanyl-D-glutamyl-meso-2,6-diaminopimeloyl-D-alanyl-D-alanine + UDP-N-acetyl-alpha-D-glucosamine = di-trans,octa-cis-undecaprenyl diphospho-[N-acetyl-alpha-D-glucosaminyl-(1->4)]-N-acetyl-alpha-D-muramoyl-L-alanyl-D-glutamyl-meso-2,6-diaminopimeloyl-D-alanyl-D-alanine + UDP + H(+) [RHEA:31227]
  Location: Cell inner membrane; Peripheral membrane protein; Cytoplasmic side
  Evidence for the pathway: by sequence model
Member: Glutamate racemase, gene murI (VFMJ11_2557), UniProt B5FCA3, EC 5.1.1.3
  L-glutamate = D-glutamate [RHEA:12813]
  Function: Provides the (R)-glutamate required for cell wall biosynthesis.
  Evidence for the pathway: by sequence model

Pathway: peptidoglycan biosynthesis (cell wall biogenesis) in Aliivibrio fischeri (strain MJ11) (Vibrio fischeri).
